OriC-binding nucleoid-associated protein (cnu, b1625, UniProt P64467)

Organism: Escherichia coli K-12 MG1655
General function: positive regulation of DNA-templated transcription, termination
Specific function: The complex formed with H-NS binds to the specific 26-bp cnb site in the origin of replication oriC. Can complement, at least partially, the absence of the Hha protein in hha mutants.

Gene Ontology:
Function: DNA binding; negative regulation of single-species biofilm formation on inanimate substrate; positive regulation of DNA-templated transcription, termination